# type IV secretion system protein PtlB
KEGG ortholog K12079
Symbol: ptlB
